Pathway figure: Ex vivo and in vivo stable isotope labelling of central carbon metabolism and related pathways with analysis by LC–MS/MS
Paper: Ex vivo and in vivo stable isotope labelling of central carbon metabolism and related pathways with analysis by LC–MS/MS. Min Yuan, et al. Nat Protoc. ;14(2):313-330. PMC7382369, F4
Possible Homo sapiens genes, matched automatically to the figure's text: TSC2, TSC1, CAD, DHODH, UMPS

Caption: 13C and 15N flux into nucleotides and precursors of the pyrimidine synthesis pathway from glutamine and aspartic acid in TSC2−/− cells are under mTORC1 control via CAD protein phosphorylation. In the graphs at left, white bars represent TSC2+/+ cells and black bars represent TSC2−/− cells. UMPS, uridine monophosphate synthetase. Parts of this figure reprinted with permission from Ben-Sahra et. al. , American Association for the Advancement of Science.
